Equation: carbamoyl phosphate + L-aspartate = N-carbamoyl-L-aspartate + phosphate + H(+)
Left side:
- carbamoyl phosphate [carbamoyl phosphate(2−)]: CHEBI:58228; formula CH2NO5P, charge -2; SMILES NC(=O)OP(=O)([O-])[O-]
- L-aspartate [L-aspartate(1−)]: CHEBI:29991; formula C4H6NO4, charge -1; SMILES [NH3+][C@@H](CC(=O)[O-])C(=O)[O-]
Right side:
- N-carbamoyl-L-aspartate [N-carbamoyl-L-aspartate(2−)]: CHEBI:32814; formula C5H6N2O5, charge -2; SMILES NC(=O)N[C@@H](CC(=O)[O-])C(=O)[O-]
- phosphate [hydrogenphosphate]: CHEBI:43474; formula HO4P, charge -2; SMILES O=P([O-])([O-])O
- H(+) [hydron]: CHEBI:15378; formula H, charge 1; SMILES [H+]
Reaction SMILES (left to right): NC(=O)OP(=O)([O-])[O-].[NH3+][C@@H](CC(=O)[O-])C(=O)[O-]>>NC(=O)N[C@@H](CC(=O)[O-])C(=O)[O-].O=P([O-])([O-])O.[H+]
Status: approved, chemically balanced.

- Maricaulis maris (strain MCS10) (Caulobacter maris): pyrB (Q0ANY2; by sequence model)
- Marinobacter nauticus (strain ATCC 700491 / DSM 11845 / VT8) (Marinobacter aquaeolei): pyrB (A1U761; by sequence model)
- Marinomonas sp. (strain MWYL1): pyrB (A6VSP9; by sequence model)
- Mesorhizobium japonicum (strain LMG 29417 / CECT 9101 / MAFF 303099) (Mesorhizobium loti (strain MAFF 303099)): pyrB (Q98M86; by sequence model)
- Metallosphaera sedula (strain ATCC 51363 / DSM 5348 / JCM 9185 / NBRC 15509 / TH2): pyrB (A4YI52; by sequence model)
- Methanobrevibacter smithii (strain ATCC 35061 / DSM 861 / OCM 144 / PS): pyrB (A5UMP0; by sequence model)
- Methanocella arvoryzae (strain DSM 22066 / NBRC 105507 / MRE50): pyrB (Q0W5I2; by sequence model)
- Methanococcoides burtonii (strain DSM 6242 / NBRC 107633 / OCM 468 / ACE-M): pyrB (Q12ZP0; by sequence model)
- Methanococcus aeolicus (strain ATCC BAA-1280 / DSM 17508 / OCM 812 / Nankai-3): pyrB (A6UWP3; by sequence model)
- Methanococcus maripaludis (strain C5 / ATCC BAA-1333): pyrB (A4G0R3; by sequence model)
- Methanococcus maripaludis (strain C6 / ATCC BAA-1332): pyrB (A9A906; by sequence model)
- Methanococcus maripaludis (strain C7 / ATCC BAA-1331): pyrB (A6VHS2; by sequence model)
- Methanococcus maripaludis (strain DSM 14266 / JCM 13030 / NBRC 101832 / S2 / LL): pyrB (Q6LWQ0; by sequence model)
- Methanococcus vannielii (strain ATCC 35089 / DSM 1224 / JCM 13029 / OCM 148 / SB): pyrB (A6UQU0; by sequence model)
- Methanocorpusculum labreanum (strain ATCC 43576 / DSM 4855 / Z): pyrB (A2SRK7; by sequence model)
- Methanoculleus marisnigri (strain ATCC 35101 / DSM 1498 / JR1): pyrB (A3CW66; by sequence model)
- Methanopyrus kandleri (strain AV19 / DSM 6324 / JCM 9639 / NBRC 100938): pyrB (Q8TVB2; by sequence model)
- Methanosarcina acetivorans (strain ATCC 35395 / DSM 2834 / JCM 12185 / C2A): pyrB (Q8THL2; by sequence model)
- Methanosarcina barkeri (strain Fusaro / DSM 804): pyrB (Q46DA6; by sequence model)
- Methanosarcina mazei (strain ATCC BAA-159 / DSM 3647 / Goe1 / Go1 / JCM 11833 / OCM 88) (Methanosarcina frisia): pyrB (Q8PXK5; by sequence model)
- Methanosphaera stadtmanae (strain ATCC 43021 / DSM 3091 / JCM 11832 / MCB-3): pyrB (Q2NIC0; by sequence model)
- Methanosphaerula palustris (strain ATCC BAA-1556 / DSM 19958 / E1-9c): pyrB (B8GF03; by sequence model)
- Methanospirillum hungatei JF-1 (strain ATCC 27890 / DSM 864 / NBRC 100397 / JF-1): pyrB (Q2FN12; by sequence model)
- Methanothermobacter thermautotrophicus (strain ATCC 29096 / DSM 1053 / JCM 10044 / NBRC 100330 / Delta H) (Methanobacterium thermoautotrophicum): pyrB (O27464; by sequence model)
- Methanothrix thermoacetophila (strain DSM 6194 / JCM 14653 / NBRC 101360 / PT) (Methanosaeta thermophila): pyrB (A0B8L1; by sequence model)
- Methylibium petroleiphilum (strain ATCC BAA-1232 / LMG 22953 / PM1): pyrB (A2SDN1; by sequence model)
- Methylobacillus flagellatus (strain ATCC 51484 / DSM 6875 / VKM B-1610 / KT): pyrB (Q1GZG8; by sequence model)
- Methylococcus capsulatus (strain ATCC 33009 / NCIMB 11132 / Bath): pyrB (Q605F1; by sequence model)
- Methylorubrum extorquens (strain CM4 / NCIMB 13688) (Methylobacterium extorquens): pyrB (B7KW98; by sequence model)
- Methylorubrum extorquens (strain PA1) (Methylobacterium extorquens): pyrB (A9W737; by sequence model)
- Methylorubrum populi (strain ATCC BAA-705 / NCIMB 13946 / BJ001) (Methylobacterium populi): pyrB (B1ZLL0; by sequence model)
- Micrococcus luteus (strain ATCC 4698 / DSM 20030 / JCM 1464 / CCM 169 / CCUG 5858 / IAM 1056 / NBRC 3333 / NCIMB 9278 / NCTC 2665 / VKM Ac-2230) (Micrococcus lysodeikticus): pyrB (C5CCF5; by sequence model)
- Microcystis aeruginosa (strain NIES-843 / IAM M-2473): pyrB (B0JR45; by sequence model)
- Moorella thermoacetica (strain ATCC 39073 / JCM 9320): pyrB (Q2RK43; by sequence model)
- Mus musculus (Mouse): Cad (B2RQC6; by similarity)
- Mycobacterium avium (strain 104): pyrB (A0QI37; by sequence model)
- Mycobacterium bovis (strain ATCC BAA-935 / AF2122/97): pyrB (P65614; by sequence model)
- Mycobacterium bovis (strain BCG / Pasteur 1173P2): pyrB (A1KIG9; by sequence model)
- Mycobacterium bovis (strain BCG / Tokyo 172 / ATCC 35737 / TMC 1019): pyrB (C1AN25; by sequence model)
- Mycobacterium leprae (strain Br4923): pyrB (B8ZUL1; by sequence model)
- Mycobacterium leprae (strain TN): pyrB (Q9CCR5; by sequence model)
- Mycobacterium marinum (strain ATCC BAA-535 / M): pyrB (B2HNE6; by sequence model)
- Mycobacterium sp. (strain JLS): pyrB (A3PZ61; by sequence model)
- Mycobacterium sp. (strain KMS): pyrB (A1UFK0; by sequence model)
- Mycobacterium sp. (strain MCS): pyrB (Q1B9G3; by sequence model)
- Mycobacterium tuberculosis (strain ATCC 25177 / H37Ra): pyrB (A5U282; by sequence model)
- Mycobacterium tuberculosis (strain ATCC 25618 / H37Rv): pyrB (P9WIT7; by sequence model)
- Mycobacterium tuberculosis (strain CDC 1551 / Oshkosh): pyrB (P9WIT6; by sequence model)
- Mycobacterium ulcerans (strain Agy99): pyrB (A0PPI8; by sequence model)
- Mycobacteroides abscessus (strain ATCC 19977 / DSM 44196 / CCUG 20993 / CIP 104536 / JCM 13569 / NCTC 13031 / TMC 1543 / L948) (Mycobacterium abscessus): pyrB (B1MCD9; by sequence model)
- Mycolicibacterium gilvum (strain PYR-GCK) (Mycobacterium gilvum (strain PYR-GCK)): pyrB (A4TBY0; by sequence model)
- Mycolicibacterium paratuberculosis (strain ATCC BAA-968 / K-10) (Mycobacterium paratuberculosis): pyrB (Q741H5; by sequence model)
- Mycolicibacterium smegmatis (strain ATCC 700084 / mc(2)155) (Mycobacterium smegmatis): pyrB (A0QWS1; by sequence model)
- Mycolicibacterium vanbaalenii (strain DSM 7251 / JCM 13017 / BCRC 16820 / KCTC 9966 / NRRL B-24157 / PYR-1) (Mycobacterium vanbaalenii): pyrB (A1T8G7; by sequence model)
- Myxococcus xanthus (strain DK1622): pyrB (Q1D6L9; by sequence model)
- Natranaerobius thermophilus (strain ATCC BAA-1301 / DSM 18059 / JW/NM-WN-LF): pyrB (B2A2U7; by sequence model)
- Natronomonas pharaonis (strain ATCC 35678 / DSM 2160 / CIP 103997 / JCM 8858 / NBRC 14720 / NCIMB 2260 / Gabara) (Halobacterium pharaonis): pyrB (Q3IPU8; by sequence model)
- Neisseria gonorrhoeae (strain ATCC 700825 / FA 1090): pyrB (Q5F5P0; by sequence model)
- Neisseria gonorrhoeae (strain NCCP11945): pyrB (B4RPW7; by sequence model)
- Neisseria meningitidis serogroup A / serotype 4A (strain DSM 15465 / Z2491): pyrB (P65615; by sequence model)
- Neisseria meningitidis serogroup B (strain ATCC BAA-335 / MC58): pyrB (P65616; by sequence model)
- Neisseria meningitidis serogroup C (strain 053442): pyrB (A9M469; by sequence model)
- Neisseria meningitidis serogroup C / serotype 2a (strain ATCC 700532 / DSM 15464 / FAM18): pyrB (A1KRE1; by sequence model)
- Nitratidesulfovibrio vulgaris (strain ATCC 29579 / DSM 644 / CCUG 34227 / NCIMB 8303 / VKM B-1760 / Hildenborough) (Desulfovibrio vulgaris): pyrB (Q727F4; by sequence model)
- Nitratidesulfovibrio vulgaris (strain DP4) (Desulfovibrio vulgaris): pyrB (A1VAM1; by sequence model)
- Nitratidesulfovibrio vulgaris (strain DSM 19637 / Miyazaki F) (Desulfovibrio vulgaris): pyrB (B8DRT6; by sequence model)
- Nitratiruptor sp. (strain SB155-2): pyrB (A6Q1Y1; by sequence model)
- Nitrobacter hamburgensis (strain DSM 10229 / NCIMB 13809 / X14): pyrB (Q1QL23; by sequence model)
- Nitrobacter winogradskyi (strain ATCC 25391 / DSM 10237 / CIP 104748 / NCIMB 11846 / Nb-255): pyrB (Q3SR25; by sequence model)
- Nitrosococcus oceani (strain ATCC 19707 / BCRC 17464 / JCM 30415 / NCIMB 11848 / C-107): pyrB (Q3JE55; by sequence model)
- Nitrosomonas europaea (strain ATCC 19718 / CIP 103999 / KCTC 2705 / NBRC 14298): pyrB (Q82U44; by sequence model)
- Nitrosomonas eutropha (strain DSM 101675 / C91 / Nm57): pyrB (Q0AIU3; by sequence model)
- Nitrosopumilus maritimus (strain SCM1): pyrB (A9A2Q5; by sequence model)
- Nitrosospira multiformis (strain ATCC 25196 / NCIMB 11849 / C 71): pyrB (Q2Y651; by sequence model)
- Nocardia farcinica (strain IFM 10152): pyrB (Q5YTM0; by sequence model)
- Nocardioides sp. (strain ATCC BAA-499 / JS614): pyrB (A1SJE8; by sequence model)
- Nostoc sp. (strain PCC 7120 / SAG 25.82 / UTEX 2576): pyrB (Q8YWD2; by sequence model)
- Novosphingobium aromaticivorans (strain ATCC 700278 / DSM 12444 / CCUG 56034 / CIP 105152 / NBRC 16084 / F199): pyrB (Q2G3S7; by sequence model)
- Oceanobacillus iheyensis (strain DSM 14371 / CIP 107618 / JCM 11309 / KCTC 3954 / HTE831): pyrB (Q8ER38; by sequence model)
- Oenococcus oeni (strain ATCC BAA-331 / PSU-1): pyrB (Q04H32; by sequence model)
- Oleidesulfovibrio alaskensis (strain ATCC BAA-1058 / DSM 17464 / G20) (Desulfovibrio alaskensis): pyrB (Q30X38; by sequence model)
- Opitutus terrae (strain DSM 11246 / JCM 15787 / PB90-1): pyrB (B1ZT05; by sequence model)
- Oryza sativa subsp. japonica (Rice): PYRB (Q9LD61; by similarity)
- Paenarthrobacter aurescens (strain TC1): pyrB (A1R6Z7; by sequence model)
- Parabacteroides distasonis (strain ATCC 8503 / DSM 20701 / CIP 104284 / JCM 5825 / NCTC 11152): pyrB (A6LA97; by sequence model)
- Paraburkholderia phytofirmans (strain DSM 17436 / LMG 22146 / PsJN) (Burkholderia phytofirmans): pyrB (B2T0I7; by sequence model)
- Paraburkholderia xenovorans (strain LB400): pyrB (Q144P9; by sequence model)
- Paracidovorax citrulli (strain AAC00-1) (Acidovorax citrulli): pyrB (A1TKM0; by sequence model)
- Paracoccus denitrificans (strain Pd 1222): pyrB (A1B548; by sequence model)
- Parafrankia sp. (strain EAN1pec): pyrB (A8LE09; by sequence model)
- Paramagnetospirillum magneticum (strain ATCC 700264 / AMB-1) (Magnetospirillum magneticum): pyrB (Q2W156; by sequence model)
- Parasynechococcus marenigrum (strain WH8102): pyrB (Q7U9G2; by sequence model)
- Parvibaculum lavamentivorans (strain DS-1 / DSM 13023 / NCIMB 13966): pyrB (A7HX10; by sequence model)
- Pectobacterium atrosepticum (strain SCRI 1043 / ATCC BAA-672) (Erwinia carotovora subsp. atroseptica): pyrB (Q6DA73; by sequence model)
- Pectobacterium carotovorum subsp. carotovorum (strain PC1): pyrB (C6DJL3; by sequence model)
- Pediococcus pentosaceus (strain ATCC 25745 / CCUG 21536 / LMG 10740 / 183-1w): pyrB (Q03HB3; by sequence model)
- Pelagibacter ubique (strain HTCC1062): pyrB (Q4FLQ4; by sequence model)
- Pelobacter propionicus (strain DSM 2379 / NBRC 103807 / OttBd1): pyrB (A1AS13; by sequence model)
- Pelodictyon phaeoclathratiforme (strain DSM 5477 / BU-1): pyrB (B4SCQ7; by sequence model)
- Pelotomaculum thermopropionicum (strain DSM 13744 / JCM 10971 / SI): pyrB (A5D1A5; by sequence model)
- Phocaeicola vulgatus (strain ATCC 8482 / DSM 1447 / JCM 5826 / CCUG 4940 / NBRC 14291 / NCTC 11154) (Bacteroides vulgatus): pyrB (A6L5J9; by sequence model)
- Photobacterium profundum (strain SS9): pyrB (Q6LUX0; by sequence model)
- Photorhabdus laumondii subsp. laumondii (strain DSM 15139 / CIP 105565 / TT01) (Photorhabdus luminescens subsp. laumondii): pyrB (Q7MZ16; by sequence model)
- Picrophilus torridus (strain ATCC 700027 / DSM 9790 / JCM 10055 / NBRC 100828 / KAW 2/3): pyrB (Q6L0F2; by sequence model)
- Pisum sativum (Garden pea) (Lathyrus oleraceus): PYRB3 (Q43064; by similarity); PYRB1 (Q43086; by similarity); PYRB2 (Q43087; by similarity)
- Polaromonas naphthalenivorans (strain CJ2): pyrB (A1VSL4; by sequence model)
- Polaromonas sp. (strain JS666 / ATCC BAA-500): pyrB (Q12EE6; by sequence model)
- Polynucleobacter asymbioticus (strain DSM 18221 / CIP 109841 / QLW-P1DMWA-1) (Polynucleobacter necessarius subsp. asymbioticus): pyrB (A4SVF3; by sequence model)
- Porphyromonas gingivalis (strain ATCC BAA-308 / W83): pyrB (Q7MX58; by sequence model)
- Prochlorococcus marinus (strain AS9601): pyrB (A2BP31; by sequence model)
- Prochlorococcus marinus (strain MIT 9211): pyrB (A9BDK0; by sequence model)
- Prochlorococcus marinus (strain MIT 9215): pyrB (A8G2P1; by sequence model)
- Prochlorococcus marinus (strain MIT 9301): pyrB (A3PAV3; by sequence model)
- Prochlorococcus marinus (strain MIT 9303): pyrB (A2CCB6; by sequence model)
- Prochlorococcus marinus (strain MIT 9312): pyrB (Q31CU8; by sequence model)
- Prochlorococcus marinus (strain MIT 9313): pyrB (Q7V4X7; by sequence model)
- Prochlorococcus marinus (strain MIT 9515): pyrB (A2BUL3; by sequence model)
- Prochlorococcus marinus (strain NATL1A): pyrB (A2C066; by sequence model)
- Prochlorococcus marinus (strain NATL2A): pyrB (Q46HE0; by sequence model)
- Prochlorococcus marinus (strain SARG / CCMP1375 / SS120): pyrB (Q7VDV6; by sequence model)
- Prochlorococcus marinus subsp. pastoris (strain CCMP1986 / NIES-2087 / MED4): pyrB (Q7V355; by sequence model)
- Prosthecochloris aestuarii (strain DSM 271 / SK 413): pyrB (B4S9J4; by sequence model)
- Proteus mirabilis (strain HI4320): pyrB (B4F2M2; by sequence model)
- Pseudarthrobacter chlorophenolicus (strain ATCC 700700 / DSM 12829 / CIP 107037 / JCM 12360 / KCTC 9906 / NCIMB 13794 / A6) (Arthrobacter chlorophenolicus): pyrB (B8H8U9; by sequence model)
- Pseudomonas aeruginosa (strain ATCC 15692 / DSM 22644 / CIP 104116 / JCM 14847 / LMG 12228 / 1C / PRS 101 / PAO1): pyrB (Q59653; by sequence model)
- Pseudomonas aeruginosa (strain LESB58): pyrB (B7V3Y9; by sequence model)
- Pseudomonas aeruginosa (strain UCBPP-PA14): pyrB (Q02U10; by sequence model)
- Pseudomonas entomophila (strain DSM 28517 / CCUG 61470 / CECT 7985 / L48): pyrB (Q1I3U2; by sequence model)
- Pseudomonas fluorescens (strain ATCC BAA-477 / NRRL B-23932 / Pf-5): pyrB (Q4K4E2; by sequence model)
- Pseudomonas fluorescens (strain Pf0-1): pyrB (Q3K5A3; by sequence model)
- Pseudomonas fluorescens (strain SBW25): pyrB (C3K3K2; by sequence model)
- Pseudomonas fluorescens biotype A: pyrB (P56585; by sequence model)
- Pseudomonas paraeruginosa (strain DSM 24068 / PA7) (Pseudomonas aeruginosa (strain PA7)): pyrB (A6UYL2; by sequence model)
- Pseudomonas putida (Arthrobacter siderocapsulatus): pyrB (Q59711; by sequence model)
- Pseudomonas putida (strain ATCC 47054 / DSM 6125 / CFBP 8728 / NCIMB 11950 / KT2440): pyrB (Q88D30; by sequence model)
- Pseudomonas putida (strain ATCC 700007 / DSM 6899 / JCM 31910 / BCRC 17059 / LMG 24140 / F1): pyrB (A5WA32; by sequence model)
- Pseudomonas putida (strain GB-1): pyrB (B0KM23; by sequence model)
- Pseudomonas putida (strain W619): pyrB (B1J355; by sequence model)
- Pseudomonas savastanoi pv. phaseolicola (strain 1448A / Race 6) (Pseudomonas syringae pv. phaseolicola (strain 1448A / Race 6)): pyrB (Q48P93; by sequence model)
- Pseudomonas syringae pv. syringae (strain B728a): pyrB (Q4ZZ70; by sequence model)
- Pseudomonas syringae pv. tomato (strain ATCC BAA-871 / DC3000): pyrB (Q87V99; by sequence model)
- Psychrobacter arcticus (strain DSM 17307 / VKM B-2377 / 273-4): pyrB (Q4FUA5; by sequence model)
- Psychrobacter cryohalolentis (strain ATCC BAA-1226 / DSM 17306 / VKM B-2378 / K5): pyrB (Q1QDD9; by sequence model)
- Psychrobacter sp. (strain PRwf-1): pyrB (A5WGK5; by sequence model)
- Psychrobacter sp. (strain TAD1): pyrB (Q934T0; by sequence model)
- Psychromonas ingrahamii (strain DSM 17664 / CCUG 51855 / 37): pyrB (A1SZR6; by sequence model)
- Pyrobaculum aerophilum (strain ATCC 51768 / DSM 7523 / JCM 9630 / CIP 104966 / NBRC 100827 / IM2): pyrB (Q8ZYH7; by sequence model)
- Pyrobaculum arsenaticum (strain DSM 13514 / JCM 11321 / PZ6): pyrB (A4WGX8; by sequence model)
- Pyrobaculum calidifontis (strain DSM 21063 / JCM 11548 / VA1): pyrB (A3MY52; by sequence model)
- Pyrobaculum islandicum (strain DSM 4184 / JCM 9189 / GEO3): pyrB (A1RTF7; by sequence model)
- Pyrobaculum neutrophilum (strain DSM 2338 / JCM 9278 / NBRC 100436 / V24Sta) (Thermoproteus neutrophilus): pyrB (B1Y9R0; by sequence model)
- Pyrococcus abyssi (strain GE5 / Orsay): pyrB (P77918; by sequence model)
- Pyrococcus furiosus (strain ATCC 43587 / DSM 3638 / JCM 8422 / Vc1): pyrB (Q8U373; by sequence model)
- Pyrococcus horikoshii (strain ATCC 700860 / DSM 12428 / JCM 9974 / NBRC 100139 / OT-3): pyrB (O58451; by sequence model)
- Ralstonia nicotianae (strain ATCC BAA-1114 / GMI1000) (Ralstonia solanacearum): pyrB (Q8Y1L2; by sequence model)
- Ralstonia pickettii (strain 12J): pyrB (B2U7B1; by sequence model)
- Renibacterium salmoninarum (strain ATCC 33209 / DSM 20767 / JCM 11484 / NBRC 15589 / NCIMB 2235): pyrB (A9WSB2; by sequence model)
- Rhizobium etli (strain ATCC 51251 / DSM 11541 / JCM 21823 / NBRC 15573 / CFN 42): pyrB (Q2K9P5; by sequence model)
- Rhizobium etli (strain CIAT 652): pyrB (B3PW37; by sequence model)
- Rhizobium johnstonii (strain DSM 114642 / LMG 32736 / 3841) (Rhizobium leguminosarum bv. viciae): pyrB (Q1MIH6; by sequence model)
- Rhizobium leguminosarum bv. trifolii (strain WSM2304): pyrB (B5ZYQ2; by sequence model)
- Rhizobium meliloti (strain 1021) (Ensifer meliloti) (Sinorhizobium meliloti): pyrB (Q92QL5; by sequence model)
- Rhizobium rhizogenes (strain K84 / ATCC BAA-868) (Agrobacterium radiobacter): pyrB (B9JDM0; by sequence model)
- Rhizorhabdus wittichii (strain DSM 6014 / CCUG 31198 / JCM 15750 / NBRC 105917 / EY 4224 / RW1) (Sphingomonas wittichii): pyrB (A5V3V4; by sequence model)
- Rhodococcus erythropolis (strain PR4 / NBRC 100887): pyrB (C0ZZC3; by sequence model)
- Rhodococcus jostii (strain RHA1): pyrB (Q0S0M4; by sequence model)
- Rhodococcus opacus (strain B4): pyrB (C1B4I7; by sequence model)
- Rhodopirellula baltica (strain DSM 10527 / NCIMB 13988 / SH1): pyrB (Q7UNR3; by sequence model)
- Rhodopseudomonas palustris (strain ATCC BAA-98 / CGA009): pyrB (Q6N565; by sequence model)
- Rhodopseudomonas palustris (strain BisA53): pyrB (Q07L79; by sequence model)
- Rhodopseudomonas palustris (strain BisB18): pyrB (Q215Y5; by sequence model)
- Rhodopseudomonas palustris (strain BisB5): pyrB (Q135I5; by sequence model)
- Rhodopseudomonas palustris (strain HaA2): pyrB (Q2IXD1; by sequence model)
- Rhodopseudomonas palustris (strain TIE-1): pyrB (B3Q9X4; by sequence model)
- Rhodospirillum centenum (strain ATCC 51521 / SW): pyrB (B6IN31; by sequence model)
- Rhodospirillum rubrum (strain ATCC 11170 / ATH 1.1.1 / DSM 467 / LMG 4362 / NCIMB 8255 / S1): pyrB (Q2RPG0; by sequence model)
- Roseiflexus castenholzii (strain DSM 13941 / HLO8): pyrB (A7NLW6; by sequence model)
- Roseiflexus sp. (strain RS-1): pyrB (A5UX78; by sequence model)
- Roseobacter denitrificans (strain ATCC 33942 / OCh 114) (Erythrobacter sp. (strain OCh 114)) (Roseobacter denitrificans): pyrB (Q163C5; by sequence model)
- Rubrobacter xylanophilus (strain DSM 9941 / JCM 11954 / NBRC 16129 / PRD-1): pyrB (Q1AVY6; by sequence model)
- Ruegeria pomeroyi (strain ATCC 700808 / DSM 15171 / DSS-3) (Silicibacter pomeroyi): pyrB (Q5LX75; by sequence model)
- Ruminiclostridium cellulolyticum (strain ATCC 35319 / DSM 5812 / JCM 6584 / H10) (Clostridium cellulolyticum): pyrB (B8I769; by sequence model)
- Ruthia magnifica subsp. Calyptogena magnifica: pyrB (A1AV91; by sequence model)
- Saccharolobus islandicus (strain L.S.2.15 / Lassen #1) (Sulfolobus islandicus): pyrB (C3MQG7; by sequence model)
- Saccharolobus islandicus (strain M.14.25 / Kamchatka #1) (Sulfolobus islandicus): pyrB (C3MW45; by sequence model)
- Saccharolobus islandicus (strain M.16.27) (Sulfolobus islandicus): pyrB (C3N688; by sequence model)
- Saccharolobus islandicus (strain M.16.4 / Kamchatka #3) (Sulfolobus islandicus): pyrB (C4KHQ2; by sequence model)
- Saccharolobus islandicus (strain Y.G.57.14 / Yellowstone #1) (Sulfolobus islandicus): pyrB (C3NEP5; by sequence model)
- Saccharolobus islandicus (strain Y.N.15.51 / Yellowstone #2) (Sulfolobus islandicus): pyrB (C3NGZ9; by sequence model)
- Saccharolobus solfataricus (strain ATCC 35092 / DSM 1617 / JCM 11322 / P2) (Sulfolobus solfataricus): pyrB (Q9UX08; by sequence model)
- Saccharophagus degradans (strain 2-40 / ATCC 43961 / DSM 17024): pyrB (Q21I34; by sequence model)
- Saccharopolyspora erythraea (strain ATCC 11635 / DSM 40517 / JCM 4748 / NBRC 13426 / NCIMB 8594 / NRRL 2338): pyrB (A4FBG1; by sequence model)
- Salinibacter ruber (strain DSM 13855 / M31): pyrB (Q2S2X3; by sequence model)
- Salinispora arenicola (strain CNS-205): pyrB (A8LY14; by sequence model)
- Salinispora tropica (strain ATCC BAA-916 / DSM 44818 / JCM 13857 / NBRC 105044 / CNB-440): pyrB (A4X615; by sequence model)
- Salmonella agona (strain SL483): pyrB (B5F446; by sequence model)
- Salmonella arizonae (strain ATCC BAA-731 / CDC346-86 / RSK2980): pyrB (A9MEW2; by sequence model)
- Salmonella choleraesuis (strain SC-B67): pyrB (Q57GE1; by sequence model)
- Salmonella dublin (strain CT_02021853): pyrB (B5FSF3; by sequence model)
- Salmonella enteritidis PT4 (strain P125109): pyrB (B5R1I6; by sequence model)
- Salmonella gallinarum (strain 287/91 / NCTC 13346): pyrB (B5R9J9; by sequence model)
- Salmonella heidelberg (strain SL476): pyrB (B4TG41; by sequence model)
- Salmonella newport (strain SL254): pyrB (B4T3K6; by sequence model)
- Salmonella paratyphi A (strain AKU_12601): pyrB (B5BKQ9; by sequence model)
- Salmonella paratyphi A (strain ATCC 9150 / SARB42): pyrB (Q5PJB2; by sequence model)
- Salmonella paratyphi B (strain ATCC BAA-1250 / SPB7): pyrB (A9N659; by sequence model)
- Salmonella paratyphi C (strain RKS4594): pyrB (C0Q7B8; by sequence model)
- Salmonella schwarzengrund (strain CVM19633): pyrB (B4TT83; by sequence model)
- Salmonella typhi: pyrB (P0A1Z5; by sequence model)
- Salmonella typhimurium (strain LT2 / SGSC1412 / ATCC 700720): pyrB (P0A1Z4; by sequence model)
- Serratia marcescens: pyrB (P19910; by sequence model)
- Serratia proteamaculans (strain 568): pyrB (A8G961; by sequence model)
- Shewanella halifaxensis (strain HAW-EB4): pyrB3 (B0TPF3; by sequence model); pyrB1 (B0TSQ4; by sequence model); pyrB2 (B0TST3; by sequence model)
- Shigella boydii serotype 18 (strain CDC 3083-94 / BS512): pyrB (B2TYZ8; by sequence model)
- Shigella boydii serotype 4 (strain Sb227): pyrB (Q31TI1; by sequence model)
- Shigella dysenteriae serotype 1 (strain Sd197): pyrB (Q328U0; by sequence model)
- Shigella flexneri: pyrB (P0A789; by sequence model)
- Shigella flexneri serotype 5b (strain 8401): pyrB (Q0SXI6; by sequence model)
- Shigella sonnei (strain Ss046): pyrB (Q3YUA6; by sequence model)
- Shouchella clausii (strain KSM-K16) (Alkalihalobacillus clausii): pyrB (Q5WFI9; by sequence model)
- Sinorhizobium fredii (strain NBRC 101917 / NGR234): pyrB (C3MA97; by sequence model)
- Sinorhizobium medicae (strain WSM419) (Ensifer medicae): pyrB (A6U811; by sequence model)
- Sodalis glossinidius (strain morsitans): pyrB (Q2NR35; by sequence model)
- Solibacter usitatus (strain Ellin6076): pyrB (Q01V56; by sequence model)
- Sorangium cellulosum (strain So ce56) (Polyangium cellulosum (strain So ce56)): pyrB (A9GWW0; by sequence model)
- Sphingopyxis alaskensis (strain DSM 13593 / LMG 18877 / RB2256) (Sphingomonas alaskensis): pyrB (Q1GUN0; by sequence model)
- Squalus acanthias (Spiny dogfish): CAD (Q91437; by similarity)
- Staphylococcus aureus (strain COL): pyrB (Q5HGN2; by sequence model)
- Staphylococcus aureus (strain JH1): pyrB (A6U119; by sequence model)
- Staphylococcus aureus (strain JH9): pyrB (A5IS85; by sequence model)
- Staphylococcus aureus (strain MRSA252): pyrB (Q6GHN5; by sequence model)
- Staphylococcus aureus (strain MSSA476): pyrB (Q6GA13; by sequence model)
- Staphylococcus aureus (strain MW2): pyrB (P65619; by sequence model)
- Staphylococcus aureus (strain Mu3 / ATCC 700698): pyrB (A7X1E9; by sequence model)
- Staphylococcus aureus (strain Mu50 / ATCC 700699): pyrB (P65617; by sequence model)
- Staphylococcus aureus (strain N315): pyrB (P65618; by sequence model)
- Staphylococcus aureus (strain NCTC 8325 / PS 47): pyrB (Q2FZ75; by sequence model)
- Staphylococcus aureus (strain Newman): pyrB (A6QGA1; by sequence model)
- Staphylococcus aureus (strain USA300 / TCH1516): pyrB (A8Z3N7; by sequence model)
- Staphylococcus aureus (strain USA300): pyrB (Q2FHN8; by sequence model)
- Staphylococcus carnosus (strain TM300): pyrB (B9DPM9; by sequence model)
- Staphylococcus epidermidis (strain ATCC 12228 / FDA PCI 1200): pyrB (Q8CPJ7; by sequence model)
- Staphylococcus epidermidis (strain ATCC 35984 / DSM 28319 / BCRC 17069 / CCUG 31568 / BM 3577 / RP62A): pyrB (Q5HPZ1; by sequence model)
- Staphylococcus haemolyticus (strain JCSC1435): pyrB (Q4L5Q2; by sequence model)
- Staphylococcus saprophyticus subsp. saprophyticus (strain ATCC 15305 / DSM 20229 / NCIMB 8711 / NCTC 7292 / S-41): pyrB (Q49WY1; by sequence model)
- Staphylothermus marinus (strain ATCC 43588 / DSM 3639 / JCM 9404 / F1): pyrB (A3DM48; by sequence model)
- Stenotrophomonas maltophilia (strain K279a): pyrB (B2FRV3; by sequence model)
- Stenotrophomonas maltophilia (strain R551-3): pyrB (B4SMH0; by sequence model)
- Streptococcus agalactiae serotype III (strain NEM316): pyrB (Q8E5F3; by sequence model)
- Streptococcus agalactiae serotype Ia (strain ATCC 27591 / A909 / CDC SS700): pyrB (Q3K148; by sequence model)
- Streptococcus agalactiae serotype V (strain ATCC BAA-611 / 2603 V/R): pyrB (Q8DZQ5; by sequence model)
- Streptococcus equi subsp. equi (strain 4047): pyrB (C0M758; by sequence model)
- Streptococcus equi subsp. zooepidemicus (strain H70): pyrB (C0ME83; by sequence model)
- Streptococcus equi subsp. zooepidemicus (strain MGCS10565): pyrB (B4U3B0; by sequence model)
- Streptococcus gordonii (strain Challis / ATCC 35105 / BCRC 15272 / CH1 / DL1 / V288): pyrB (A8AX88; by sequence model)
- Streptococcus mutans serotype c (strain ATCC 700610 / UA159): pyrB (Q8DUP5; by sequence model)
- Streptococcus pneumoniae (strain 70585): pyrB (C1C7Q5; by sequence model)
- Streptococcus pneumoniae (strain ATCC 700669 / Spain 23F-1): pyrB (B8ZJU1; by sequence model)
- Streptococcus pneumoniae (strain ATCC BAA-255 / R6): pyrB (Q8DPH9; by sequence model)
- Streptococcus pneumoniae (strain CGSP14): pyrB (B2IQ69; by sequence model)
- Streptococcus pneumoniae (strain Hungary19A-6): pyrB (B1IC67; by sequence model)
- Streptococcus pneumoniae (strain JJA): pyrB (C1CEN1; by sequence model)
- Streptococcus pneumoniae (strain P1031): pyrB (C1CL11; by sequence model)
- Streptococcus pneumoniae (strain Taiwan19F-14): pyrB (C1CR29; by sequence model)
- Streptococcus pneumoniae serotype 19F (strain G54): pyrB (B5E514; by sequence model)
- Streptococcus pneumoniae serotype 2 (strain D39 / NCTC 7466): pyrB (Q04K46; by sequence model)
- Streptococcus pneumoniae serotype 4 (strain ATCC BAA-334 / TIGR4): pyrB (Q97QE2; by sequence model)
- Streptococcus pyogenes serotype M1: pyrB (P65620; by sequence model)
- Streptococcus pyogenes serotype M12 (strain MGAS2096): pyrB (Q1JCE8; by sequence model)
- Streptococcus pyogenes serotype M12 (strain MGAS9429): pyrB (Q1JMC8; by sequence model)
- Streptococcus pyogenes serotype M18 (strain MGAS8232): pyrB (Q8P1G1; by sequence model)
- Streptococcus pyogenes serotype M2 (strain MGAS10270): pyrB (Q1JHH2; by sequence model)
- Streptococcus pyogenes serotype M28 (strain MGAS6180): pyrB (Q48U71; by sequence model)
- Streptococcus pyogenes serotype M3 (strain ATCC BAA-595 / MGAS315): pyrB (P0DC84; by sequence model)
- Streptococcus pyogenes serotype M3 (strain SSI-1): pyrB (P0DC85; by sequence model)
- Streptococcus pyogenes serotype M4 (strain MGAS10750): pyrB (Q1J794; by sequence model)
- Streptococcus pyogenes serotype M49 (strain NZ131): pyrB (B5XKW0; by sequence model)
- Streptococcus pyogenes serotype M5 (strain Manfredo): pyrB (A2RF62; by sequence model)
- Streptococcus pyogenes serotype M6 (strain ATCC BAA-946 / MGAS10394): pyrB (Q5XCR9; by sequence model)
- Streptococcus sanguinis (strain SK36): pyrB (A3CNI7; by sequence model)
- Streptococcus suis (strain 05ZYH33): pyrB (A4VUG7; by sequence model)
- Streptococcus suis (strain 98HAH33): pyrB (A4W0R0; by sequence model)
- Streptococcus thermophilus (strain ATCC BAA-250 / LMG 18311): pyrB (Q5M5F8; by sequence model)
- Streptococcus thermophilus (strain ATCC BAA-491 / LMD-9): pyrB (Q03LU0; by sequence model)
- Streptococcus thermophilus (strain CNRZ 1066): pyrB (Q5M0X1; by sequence model)
- Streptococcus uberis (strain ATCC BAA-854 / 0140J): pyrB (B9DU62; by sequence model)
- Streptomyces avermitilis (strain ATCC 31267 / DSM 46492 / JCM 5070 / NBRC 14893 / NCIMB 12804 / NRRL 8165 / MA-4680): pyrB (Q827R1; by sequence model)
- Streptomyces coelicolor (strain ATCC BAA-471 / A3(2) / M145): pyrB (Q9KXR2; by sequence model)
- Streptomyces griseus subsp. griseus (strain JCM 4626 / CBS 651.72 / NBRC 13350 / KCC S-0626 / ISP 5235): pyrB (B1W459; by sequence model)
- Stutzerimonas stutzeri (strain A1501) (Pseudomonas stutzeri): pyrB (A4VRI1; by sequence model)
- Sulfolobus acidocaldarius (strain ATCC 33909 / DSM 639 / JCM 8929 / NBRC 15157 / NCIMB 11770): pyrB (Q55338; by sequence model)
- Sulfurimonas denitrificans (strain ATCC 33889 / DSM 1251) (Thiomicrospira denitrificans (strain ATCC 33889 / DSM 1251)): pyrB (Q30TD9; by sequence model)
- Sulfurisphaera tokodaii (strain DSM 16993 / JCM 10545 / NBRC 100140 / 7) (Sulfolobus tokodaii): pyrB (Q970X2; by sequence model)
- Sulfurovum sp. (strain NBC37-1): pyrB (A6QC00; by sequence model)
- Symbiobacterium thermophilum (strain DSM 24528 / JCM 14929 / IAM 14863 / T): pyrB (Q67Q01; by sequence model)
- Synechococcus elongatus (strain ATCC 33912 / PCC 7942 / FACHB-805) (Anacystis nidulans R2): pyrB (Q31QG7; by sequence model)
- Synechococcus sp. (strain ATCC 27144 / PCC 6301 / SAUG 1402/1) (Anacystis nidulans): pyrB (Q5N3S1; by sequence model)
- Synechococcus sp. (strain CC9311): pyrB (Q0ID96; by sequence model)
- Synechococcus sp. (strain CC9605): pyrB (Q3AMW4; by sequence model)
- Synechococcus sp. (strain CC9902): pyrB (Q3AUM3; by sequence model)
- Synechococcus sp. (strain JA-2-3B'a(2-13)) (Cyanobacteria bacterium Yellowstone B-Prime): pyrB (Q2JKC1; by sequence model)
- Synechococcus sp. (strain JA-3-3Ab) (Cyanobacteria bacterium Yellowstone A-Prime): pyrB (Q2JTU8; by sequence model)
- Synechococcus sp. (strain RCC307): pyrB (A5GW48; by sequence model)
- Synechococcus sp. (strain WH7803): pyrB (A5GIK5; by sequence model)
- Synechocystis sp. (strain ATCC 27184 / PCC 6803 / Kazusa): pyrB (P74163; by sequence model)
- Syntrophobacter fumaroxidans (strain DSM 10017 / MPOB): pyrB (A0LK21; by sequence model)
- Syntrophomonas wolfei subsp. wolfei (strain DSM 2245B / Goettingen): pyrB (Q0AXG1; by sequence model)
- Syntrophotalea carbinolica (strain DSM 2380 / NBRC 103641 / GraBd1) (Pelobacter carbinolicus): pyrB (Q3A448; by sequence model)
- Syntrophus aciditrophicus (strain SB): pyrB (Q2LVI4; by sequence model)
- Thermobifida fusca (strain YX): pyrB (Q47R25; by sequence model)
- Thermococcus gammatolerans (strain DSM 15229 / JCM 11827 / EJ3): pyrB (C5A2H1; by sequence model)
- Thermococcus kodakarensis (strain ATCC BAA-918 / JCM 12380 / KOD1) (Pyrococcus kodakaraensis (strain KOD1)): pyrB (Q5JHM9; by sequence model)
- Thermococcus onnurineus (strain NA1): pyrB (B6YXW4; by sequence model)
- Thermofilum pendens (strain DSM 2475 / Hrk 5): pyrB (A1RZC5; by sequence model)
- Thermoplasma acidophilum (strain ATCC 25905 / DSM 1728 / JCM 9062 / NBRC 15155 / AMRC-C165): pyrB (Q9HKM2; by sequence model)
- Thermoplasma volcanium (strain ATCC 51530 / DSM 4299 / JCM 9571 / NBRC 15438 / GSS1): pyrB (Q97B29; by sequence model)
- Thermosynechococcus vestitus (strain NIES-2133 / IAM M-273 / BP-1): pyrB (Q8DIM4; by sequence model)
- Thermotoga maritima (strain ATCC 43589 / DSM 3109 / JCM 10099 / NBRC 100826 / MSB8): pyrBI (P96111)
- Thermus aquaticus: pyrB (P96079; by sequence model)
- Thermus thermophilus (strain ATCC 27634 / DSM 579 / HB8): pyrB (Q5SK66; by sequence model)
- Thermus thermophilus (strain ATCC BAA-163 / DSM 7039 / HB27): pyrB (Q72KU0; by sequence model)
- Thiobacillus denitrificans (strain ATCC 25259 / T1): pyrB (Q3SFS1; by sequence model)
- Tolumonas auensis (strain DSM 9187 / NBRC 110442 / TA 4): pyrB (C4LBX2; by sequence model)
- Treponema denticola (strain ATCC 35405 / DSM 14222 / CIP 103919 / JCM 8153 / KCTC 15104): pyrBI (Q04595)
- Trichlorobacter lovleyi (strain ATCC BAA-1151 / DSM 17278 / SZ) (Geobacter lovleyi): pyrB (B3E3I2; by sequence model)
- Trichodesmium erythraeum (strain IMS101): pyrB (Q10WL4; by sequence model)
- Trichormus variabilis (strain ATCC 29413 / PCC 7937) (Anabaena variabilis): pyrB (Q3MDY8; by sequence model)
- Variovorax paradoxus (strain S110): pyrB (C5CL68; by sequence model)
- Verminephrobacter eiseniae (strain EF01-2): pyrB (A1WI17; by sequence model)
- Vesicomyosocius okutanii subsp. Calyptogena okutanii (strain HA): pyrB (A5CXW7; by sequence model)
- Vibrio campbellii (strain ATCC BAA-1116): pyrB (A7MSE0; by sequence model)
- Vibrio cholerae serotype O1 (strain ATCC 39315 / El Tor Inaba N16961): pyrB (Q9KP66; by sequence model)
- Vibrio cholerae serotype O1 (strain ATCC 39541 / Classical Ogawa 395 / O395): pyrB (A5F5C9; by sequence model)
- Vibrio parahaemolyticus serotype O3:K6 (strain RIMD 2210633): pyrB (Q87LF8; by sequence model)
- Vibrio sp. (strain 2693): pyrB (P96174; by sequence model)
- Vibrio vulnificus (strain CMCP6): pyrB (Q8DCF6; by sequence model)
- Vibrio vulnificus (strain YJ016): pyrB (Q7MHF1; by sequence model)
- Wigglesworthia glossinidia brevipalpis: pyrB (Q8D293; by sequence model)
- Wolbachia pipientis subsp. Culex pipiens (strain wPip): pyrB (B3CLL6; by sequence model)
- Wolbachia pipientis wMel: pyrB (Q73GP1; by sequence model)
- Wolbachia sp. subsp. Brugia malayi (strain TRS): pyrB (Q5GSQ1; by sequence model)
- Wolbachia sp. subsp. Drosophila simulans (strain wRi): pyrB (C0R3U0; by sequence model)
- Wolinella succinogenes (strain ATCC 29543 / DSM 1740 / CCUG 13145 / JCM 31913 / LMG 7466 / NCTC 11488 / FDC 602W) (Vibrio succinogenes): pyrB (Q7M9Y9; by sequence model)
- Xanthobacter versatilis: pyrB (A7IMA0; by sequence model)
- Xanthomonas campestris pv. campestris (strain 8004): pyrB (Q4UWY7; by sequence model)
- Xanthomonas campestris pv. campestris (strain ATCC 33913 / DSM 3586 / NCPPB 528 / LMG 568 / P 25): pyrB (Q8P767; by sequence model)
- Xanthomonas campestris pv. campestris (strain B100): pyrB (B0RQN0; by sequence model)
- Xanthomonas citri pv. citri (strain 306): pyrB (Q8PII1; by sequence model)
- Xanthomonas euvesicatoria pv. vesicatoria (strain 85-10) (Xanthomonas campestris pv. vesicatoria): pyrB (Q3BR21; by sequence model)
- Xanthomonas oryzae pv. oryzae (strain KACC10331 / KXO85): pyrB (Q5H2Z0; by sequence model)
- Xanthomonas oryzae pv. oryzae (strain MAFF 311018): pyrB (Q2P5W1; by sequence model)
- Xylella fastidiosa (strain 9a5c): pyrB (Q9PBB8; by sequence model)
- Xylella fastidiosa (strain Temecula1 / ATCC 700964): pyrB (Q87C22; by sequence model)
- Yersinia enterocolitica serotype O:8 / biotype 1B (strain NCTC 13174 / 8081): pyrB (A1JRD5; by sequence model)
- Yersinia pestis: pyrB (Q8ZB39; by sequence model)
- Yersinia pestis (strain Pestoides F): pyrB (A4THG6; by sequence model)
- Yersinia pestis bv. Antiqua (strain Angola): pyrB (A9R1U2; by sequence model)
- Yersinia pestis bv. Antiqua (strain Antiqua): pyrB (Q1C1J5; by sequence model)
- Yersinia pestis bv. Antiqua (strain Nepal516): pyrB (Q1CDY3; by sequence model)
- Yersinia pseudotuberculosis serotype I (strain IP32953): pyrB (Q665I6; by sequence model)
- Yersinia pseudotuberculosis serotype IB (strain PB1/+): pyrB (B2K421; by sequence model)
- Yersinia pseudotuberculosis serotype O:1b (strain IP 31758): pyrB (A7FDV1; by sequence model)
- Yersinia pseudotuberculosis serotype O:3 (strain YPIII): pyrB (B1JKJ8; by sequence model)
- Zymomonas mobilis subsp. mobilis (strain ATCC 31821 / ZM4 / CP4): pyrB (Q5NPE5; by sequence model)

Literature: PMID:22011033, PMID:13319326, PMID:14191980

Enzyme classification: EC 2.1.3.2, aspartate carbamoyltransferase
Gene Ontology function: GO:0004070 aspartate carbamoyltransferase activity
Cross-references: EcoCyc ASPCARBTRANS-RXN; Reactome R-HSA-73573.6; MetaCyc ASPCARBTRANS-RXN; KEGG R01397
Rhea entry RHEA:20013. (part 2 of 2)
